PdxR2 - Rhodobacterales
Rhodobacterales, RegPrecise 3

Biological process: Pyridoxine biosynthesis
Regulator family: GntR/MocR
Regulator type: Transcription factor
Genomes: Rhodobacter sphaeroides 2.4.1 (2 genes); Paracoccus denitrificans PD1222 (3 genes)
Most common sites: ACCGGCCTA-(14)-ACTGGCACT-(6)-CAGGCCAGT, TCCGGCCAC-(14)-TCGAGCACT-(6)-TGGGCCAGA, ACCGGCCTA-(14)-ACTGGCACT-(6)-TAGGCCAGT

Regulated gene orthologs, most conserved first:
- PF03473 (Molybdenum cofactor sulfurase, C-terminal): 2 of 2 genomes (RSP_1921, Pden_1436)
- pdxK (Pyridoxal kinase (EC 2.7.1.35)): 2 of 2 genomes (RSP_1920, Pden_1437)
- PF00117 (Glutamine amidotransferase class-I): 1 of 2 genomes (Pden_1435)
